KIAA1549 (Homo sapiens): relations recorded in Comparative Toxicogenomics Database
Pathway Commons computed the links between genes from records about chemicals. Many just mean that two genes share a chemical or a treatment in the cited papers.

KIAA1549 has its expression controlled by NOG [PMID 27188386].
KIAA1549 has its state changed by AQP7 [PMID 11972053, 32406909]; AQP9 [PMID 11972053, 19341753, 32406909]; AS3MT [PMID 28537708, 32406909]; CTSL [PMID 23968587, 32406909]; GSTO1 [PMID 16930657, 32406909]; PNP [PMID 12928150, 19248796, 32406909]; SLCO1B1 [PMID 16479312, 32406909].
KIAA1549 is affected by 17beta-estradiol [PMID 23019147, 31614463]; 2,3,7,8-tetrachlorodibenzodioxine [PMID 29704546]; Delta(9)-tetrahydrocannabinol [PMID 29691375]; N(alpha)-methyl-L-tryptophan [PMID 31054353]; aflatoxin B1 [PMID 27153756]; all-trans-retinoic acid [PMID 33167477]; arsenite(3-) [PMID 32406909]; benzo[a]pyrene [PMID 27901495]; dicrotophos [PMID 28302478]; dorsomorphin [PMID 27188386]; folic acid [PMID 21867686]; menadione [PMID 20044591]; methotrexate [PMID 24449571]; nickel atom [PMID 25583101]; panobinostat [PMID 26272509, 27188386]; potassium chromate [PMID 22714537]; sodium dodecyl sulfate [PMID 31734321]; urethane [PMID 28818685]; valproic acid [PMID 23179753, 25979313, 29427782]; vorinostat [PMID 27188386].
KIAA1549 is in a complex with G3BP1.